N(7)-methylguanine-tRNA biosynthesis in Streptococcus thermophilus (strain ATCC BAA-491 / LMD-9)

Class: tRNA modification

Member: tRNA (guanine-N(7)-)-methyltransferase, gene trmB (STER_1569), UniProt Q03JA3, EC 2.1.1.33
  guanosine(46) in tRNA + S-adenosyl-L-methionine = N(7)-methylguanosine(46) in tRNA + S-adenosyl-L-homocysteine [RHEA:42708]
  Evidence for the pathway: by sequence model
